# CRP regulon

Organism: Vibrio cholerae O1 biovar El Tor str. N16961
Source: CollecTF

Activated targets (3):
Operon VCA1045 to VCA1047
  - VCA1045: site AAGAGTGATAAATATCAATTAT at NC_002506.1:994528-994549, Consensus search, EMSA, Luciferase reporter assay, PMID 24215877; site AAACATGACACAGGTCACACTA at NC_002506.1:994578-994599, Consensus search, EMSA, Luciferase reporter assay, PMID 24215877; site AAACGAGATTTACATCAACTTA at NC_002506.1:994622-994643, Consensus search, EMSA, Luciferase reporter assay, PMID 24215877; site AAAGTTGAAATAGATCACCATA at NC_002506.1:994695-994716, Consensus search, EMSA, Luciferase reporter assay, PMID 24215877; site TTTAGCGACGTAAGTCACAAAA at NC_002506.1:994738-994759, Consensus search, EMSA, Luciferase reporter assay, PMID 24215877
  - VCA1046
  - VCA1047

Regulator gene: Q9KNW6
